Relations of Homo sapiens ZNF19 in Comparative Toxicogenomics Database, through Pathway Commons
This database curates links between chemicals and genes. Its gene-to-gene pairs are inferred by rule, often only because both genes are linked to the same chemical, so the cited papers may not show a direct effect.

ZNF19 is affected by Arsenic Trioxide [PMID 21461292]; CGP 52608 [PMID 28238834]; N(alpha)-methyl-L-tryptophan [PMID 31054353]; benzo[a]pyrene [PMID 27901495]; cisplatin [PMID 27392435]; doxorubicin [PMID 29803840]; fonofos [PMID 22847954]; iron dichloride [PMID 35984750]; leflunomide [PMID 28988120]; methylmercury chloride [PMID 28001369]; parathion [PMID 22847954]; sodium arsenite [PMID 34032870]; sunitinib [PMID 31533062]; terbufos [PMID 22847954]; trichostatin A [PMID 24935251]; urethane [PMID 28818685]; valproic acid [PMID 25979313, 29154799].
ZNF19 is in a complex with RORA.